IL-3 signaling pathway
Organism: Bos taurus. WikiPathways WP1031.
This pathway was inferred from Homo sapiens pathway WP286 with a 88.0% conversion rate.
Classified as: interleukin-3 signaling pathway; Interleukin mediated signaling pathway

Interleukin 3 (IL-3) is a potent growth factor belonging to the super family of cytokines. IL-3 is a 20- 32kDa glycoprotein involved in the process of hematopoiesis. It is involved in the proliferation and differentiation of pleuripotent hematopoietic stem cells, progenitor cells and their mature progeny. IL-3 is a growth factor for B lymphocytes. It also activates monocytes and augments survival and propagation of mast cells, eosinophils and stromal cells. IL-3 is secreted predominantly by activated T lymphocytes in response to immunological stimuli and to a lesser extent by mast cells and eosinophils. IL-3 exerts influence on different biological activities, primarily hematopoiesis by associating with the IL-3 receptor. This receptor is a heterodimeric complex and consists of an alpha chain- IL3RA and a beta chain CSF2RB, shared with the receptors for granulocyte macrophage colony stimulating factor and Interleukin-5. When IL-3 binds to CSF2RB receptor, adapter proteins like SHC1, GRB2 and SOS1 are recruited to activate HRAS. HRAS stimulates RAF1 which further activates MAP2K1 and finally MAPK1 and MAPK3. The signals generated through this pathway are then transmitted to the nucleus leading to the activation of various transcription factors such as JUN and FOS which are involved in the regulation of cell growth and differentiation. IL-3 mediated activation of HRAS also inhibits apoptosis through phosphatidyl inositol 3 kinase/ AKT pathway. The activation of AKT1 in response to IL-3 stimulation leads to the phosphorylation of the apoptotic regulator, BCL2-associated agonist of cell death (BAD), its binding to 14-3-3 and sequestration into the cytoplasm. IL-3 stimulation activates Janus kinase 2 (JAK2) by its phosphorylation. JAK2 in turn phosphorylates signal transducer and activator of transcription 5A and 5B. These translocate to the nucleus, serving the purpose of transcription factor for early genes as well as a feedback inhibitor of the JAK-STAT pathway. IL-3, in addition, is known to activate various tyrosine kinases such as LYN, FYN, SRC, SYK, TEC1 and HCK. The interactions and intersections between canonical and noncanonical IL-3 signaling systems are depicted in the pathway map.


Please access this pathway at NetSlim database.

If you use this pathway, please cite the following paper:
Kandasamy, K., Mohan, S. S., Raju, R., Keerthikumar, S., Kumar, G. S. S., Venugopal, A. K., Telikicherla, D., Navarro, J. D., Mathivanan, S., Pecquet, C., Gollapudi, S. K., Tattikota, S. G., Mohan, S., Padhukasahasram, H., Subbannayya, Y., Goel, R., Jacob, H. K. C., Zhong, J., Sekhar, R., Nanjappa, V., Balakrishnan, L., Subbaiah, R., Ramachandra, Y. L., Rahiman, B. A., Prasad, T. S. K., Lin, J., Houtman, J. C. D., Desiderio, S., Renauld, J., Constantinescu, S. N., Ohara, O., Hirano, T., Kubo, M., Singh, S., Khatri, P., Draghici, S., Bader, G. D., Sander, C., Leonard, W. J. and Pandey, A. (2010). NetPath: A public resource of curated signal transduction pathways.  Genome Biology . 11:R3.

Interactions (the order is not curated; it follows the arrows of the diagram):
1. CSF2RB leads to SRC {P} + TEC1 {P} (dashed line)
2. SRC {P} leads to STAT3
3. STAT3 leads to STAT3 (dashed line)
4. IL3RA leads to JAK2 {P}
5. IL3RA leads to JAK1 {P}
6. JAK2 {P} leads to JAK1 {P}
7. JAK2 {P} leads to STAT5A {P}
8. JAK2 {P} leads to STAT5B {P}
9. STAT5A {P} leads to STAT5A {P} (dashed line)
10. STAT5B {P} leads to STAT5B {P} (dashed line)
11. LYN {P} leads to CSF2RB
12. CRKL leads to RAPGEF1
13. CRKL leads to CBL
14. CBL leads to PIK3R1
15. TEC1 {P} leads to VAV1 {P}
16. VAV1 {P} leads to PIK3R1 (dashed line)
17. PTPN6 leads to CSF2RB
18. PIK3R2 leads to AKT1 {P} (dashed line)
19. AKT1 {P} leads to BCL2L1 (dashed line)
20. AKT1 {P} leads to BCL2 (dashed line)
21. AKT1 {P} leads to BAD {P}
22. BCL2L1 leads to BAD {P}
23. BAD {P} leads to YWHAQ
24. PIK3CD leads to PRKACA {P} (dashed line)
25. PRKACA {P} leads to BCL2
26. MAPK8 {P} leads to BAD {P}
27. MAPK3 {P} leads to MAPK1 (dashed line)
28. MAPK3 {P} leads to JUN (dashed line)
29. MAPK3 {P} leads to FOS (dashed line)
30. FYN {P} leads to CBL
31. SHC1 leads to INPP5D + CRKL
32. SHC1 leads to GRB2
33. SHC1 leads to GAB2 {P}
34. GRB2 leads to SOS1
35. GRB2 leads to GAB2 {P} + PTPN11 {P}
36. SOS1 leads to PTPN11 {P}
37. SOS1 leads to HRAS {GTP} (dashed line)
38. PTPN11 {P} leads to GAB2 {P}
39. PTPN11 {P} leads to STAT5A {P}
40. GAB2 {P} leads to PIK3R1
41. HRAS {GTP} leads to RAF1 {P} (dashed line)
42. RAF1 {P} leads to MAP2K1 {P}
43. MAP2K1 {P} leads to MAPK1 {P} (dashed line)

Also drawn, without a connecting line: BCL2; CD69; CCR3; IL5RA; IL3RA; CD86; FOS; ENPP3; CXCL8; TGFB1

Genes and proteins (49): IL3RA, IL5RA, ENPP3, VAV1, BCL2, CD69, CCR3, MAPK1, LYN, TGFB1, CXCL8, SYK, FYN, CD86, HCK, MAPK8, FOS, YWHAB, GRB2, PRKACA, INPP5D, BAD, PIK3R2, STAT5B, BCL2L1, SOS1, CSF2RB, STAT5A, MAP2K1, YWHAQ, SRC, AKT1, PTPN6, CRKL, CBL, HRAS, JAK2, MAPK3, RAF1, JAK1, GAB2, PIK3R1, SHC1, RAPGEF1, STAT3, PTPN11, PIK3CD, JUN, IL3

Diagram labels: IL-3 Signaling Pathway; LEGEND; Protein; mRNA; Enzyme complex; Protein-protein interaction; Leads to through unknown mechanism; Positive regulation of gene expression; Negative regulation of gene expression; Auto catalysis; Acetylation; Deacetylation; Phosphorylation; Dephosphorylation; Sumoylation; Desumoylation; Ubiquitination; Deubiquitination; Methylation; Demethylation; Palmitoylation; Proteolytic cleavage; Inhibition; Transport; Induced catalysis; Translocation; Plasma membrane; Cytoplasm; Extracellular; Endosome; Endoplasmic reticulum; Golgi apparatus; Mitochondrion; Nucleus; Regulation of gene expression
References:
- Kandasamy K et al. (2010) NetPath: a public resource of curated signal transduction pathways. Genome Biol. PMID 20067622